lysophosphatidic acid
Homo sapiens, Comparative Toxicogenomics Database, MeSH C032881

Lysophosphatidic acid results in increased expression of mRNA:
- LYVE1, PDPN, PROX1, VEGFC (PMID 18642114)
- LAMA3, LAMB3, LAMC2 (PMID 15541073)
- MMP9, PLAU (PMID 23127547)

Lysophosphatidic acid results in increased phosphorylation of protein:
- MAPK1, MAPK3, RPS6KB1 (PMID 17919812)
- AKT1 (PMID 17550345)
- EGFR (PMID 23127547)
- MYL9 (PMID 24587105)
- PTK2 (PMID 10537051)

Lysophosphatidic acid results in increased expression of protein:
- LYVE1, PDPN, PECAM1, PROX1 (PMID 18642114)
- HIF1A (PMID 17919812)

Lysophosphatidic acid results in increased activity of protein:
- RHOA, RHOC (PMID 24587105)

Lysophosphatidic acid results in decreased expression of mRNA:
- CXCR1 (PMID 16224106)

Lysophosphatidic acid results in increased secretion of protein:
- VEGFC (PMID 18642114)

Interactions in context:
- 2-(1H-indazol-4-yl)-6-(4-methanesulfonylpiperazin-1-ylmethyl)-4-morpholin-4-ylthieno(3,2-d)pyrimidine inhibits the reaction [lysophosphatidic acid results in increased phosphorylation of AKT1 protein] (PMID 20103642)
- Resveratrol inhibits the reaction [lysophosphatidic acid results in increased phosphorylation of AKT1 protein] (PMID 17550345)
- ALOX5 protein promotes the reaction [lysophosphatidic acid results in increased abundance of Hydrogen Peroxide] (PMID 10698703)
- Masoprocol inhibits the reaction [ALOX5 protein promotes the reaction [lysophosphatidic acid results in increased abundance of Hydrogen Peroxide]] (PMID 10698703)
- zileuton inhibits the reaction [ALOX5 protein promotes the reaction [lysophosphatidic acid results in increased abundance of Hydrogen Peroxide]] (PMID 10698703)
- [Lithocholic Acid co-treated with lysophosphatidic acid] results in increased activity of ALPL protein (PMID 19646460)
- lysophosphatidic acid inhibits the reaction [CXCR1 protein binds to LPAR1 protein] (PMID 16224106)
- lysophosphatidic acid results in decreased expression of [CXCR1 protein binds to LPAR1 protein] (PMID 16224106)
- GNA13 mutant form inhibits the reaction [lysophosphatidic acid results in increased phosphorylation of EGFR protein] (PMID 23127547)
- Pertussis Toxin inhibits the reaction [lysophosphatidic acid results in increased phosphorylation of EGFR protein] (PMID 23127547)
- Resveratrol inhibits the reaction [lysophosphatidic acid results in increased phosphorylation of EGFR protein] (PMID 23127547)
- [ONO-8430506 results in decreased activity of ENPP2 protein] which results in decreased abundance of lysophosphatidic acid (PMID 24747415)
- 2-(4-morpholinyl)-8-phenyl-4H-1-benzopyran-4-one inhibits the reaction [[lysophosphatidic acid co-treated with KITLG protein co-treated with EPO protein] results in increased expression of TFRC protein] (PMID 21915944)
- [lysophosphatidic acid co-treated with KITLG protein co-treated with EPO protein] results in increased expression of GATA1 mRNA (PMID 21915944)
- [lysophosphatidic acid co-treated with KITLG protein co-treated with EPO protein] results in increased expression of TFRC mRNA (PMID 21915944)
- [lysophosphatidic acid co-treated with KITLG protein co-treated with EPO protein] results in increased expression of TFRC protein (PMID 21915944)
- lysophosphatidic acid promotes the reaction [[KITLG protein co-treated with EPO protein] results in increased expression of GATA1 mRNA] (PMID 21915944)
- lysophosphatidic acid promotes the reaction [[KITLG protein co-treated with EPO protein] results in increased expression of GYPA mRNA] (PMID 21915944)
- lysophosphatidic acid promotes the reaction [[KITLG protein co-treated with EPO protein] results in increased expression of TFRC mRNA] (PMID 21915944)
- lysophosphatidic acid promotes the reaction [[KITLG protein co-treated with EPO protein] results in increased expression of TFRC protein] (PMID 21915944)
- Quercetin inhibits the reaction [[lysophosphatidic acid co-treated with KITLG protein co-treated with EPO protein] results in increased expression of GATA1 mRNA] (PMID 21915944)
- Quercetin inhibits the reaction [[lysophosphatidic acid co-treated with KITLG protein co-treated with EPO protein] results in increased expression of TFRC mRNA] (PMID 21915944)
- Quercetin inhibits the reaction [[lysophosphatidic acid co-treated with KITLG protein co-treated with EPO protein] results in increased expression of TFRC protein] (PMID 21915944)
- WP1066 inhibits the reaction [[lysophosphatidic acid co-treated with KITLG protein co-treated with EPO protein] results in increased expression of TFRC protein] (PMID 21915944)
- FLT4 protein affects the reaction [lysophosphatidic acid results in increased expression of PECAM1 protein] (PMID 18642114)
- FLT4 protein affects the reaction [lysophosphatidic acid results in increased expression of PROX1 protein] (PMID 18642114)
- L-4F peptide inhibits the reaction [lysophosphatidic acid results in increased expression of HIF1A protein] (PMID 22537771)
- [lysophosphatidic acid results in increased expression of HIF1A protein] which results in increased expression of VEGFA mRNA (PMID 17919812)
- [lysophosphatidic acid results in increased expression of HIF1A protein] which results in increased expression of VEGFA protein (PMID 17919812)
- Resveratrol inhibits the reaction [lysophosphatidic acid results in increased expression of HIF1A protein] (PMID 17919812)
- LPAR1 protein affects the reaction [lysophosphatidic acid results in increased stability of and affects the localization of NFE2L2 protein] (PMID 25398768)
- LPAR1 protein results in increased susceptibility to lysophosphatidic acid (PMID 16809448)
- Endocannabinoids inhibits the reaction [lysophosphatidic acid binds to and results in increased activity of LPAR3 protein] (PMID 30102254)
- lysophosphatidic acid binds to and results in increased activity of LPAR3 protein (PMID 30102254)
- Endocannabinoids inhibits the reaction [lysophosphatidic acid binds to and results in increased activity of LPAR5 protein] (PMID 30102254)
- lysophosphatidic acid binds to and results in increased activity of LPAR5 protein (PMID 30102254)
- lysophosphatidic acid binds to and results in increased activity of LPAR6 protein (PMID 18297070)
- 3-(4-dimethylamino-naphthalen-1-ylmethylene)-1,3-dihydro-indol-2-one inhibits the reaction [lysophosphatidic acid results in increased expression of LYVE1 protein] (PMID 18642114)
- Hydrogen Peroxide promotes the reaction [lysophosphatidic acid results in increased phosphorylation of MAPK1 protein] (PMID 21179406)
- Resveratrol inhibits the reaction [lysophosphatidic acid results in increased phosphorylation of MAPK1 protein] (PMID 17919812)
- Hydrogen Peroxide promotes the reaction [lysophosphatidic acid results in increased phosphorylation of MAPK3 protein] (PMID 21179406)
- Resveratrol inhibits the reaction [lysophosphatidic acid results in increased phosphorylation of MAPK3 protein] (PMID 17919812)
- Gefitinib inhibits the reaction [lysophosphatidic acid results in increased expression of MMP9 mRNA] (PMID 23127547)
- Gefitinib promotes the reaction [Resveratrol inhibits the reaction [lysophosphatidic acid results in increased expression of MMP9 mRNA]] (PMID 23127547)
- Resveratrol inhibits the reaction [lysophosphatidic acid results in increased expression of MMP9 mRNA] (PMID 23127547)
- Resveratrol promotes the reaction [Gefitinib inhibits the reaction [lysophosphatidic acid results in increased expression of MMP9 mRNA]] (PMID 23127547)
- Farnesol analog inhibits the reaction [lysophosphatidic acid results in increased phosphorylation of MYL9 protein] (PMID 24587105)
- geranylgeraniol analog inhibits the reaction [lysophosphatidic acid results in increased phosphorylation of MYL9 protein] (PMID 24587105)
- MYLK protein affects the susceptibility to lysophosphatidic acid (PMID 10640419)
- lysophosphatidic acid results in increased stability of and affects the localization of NFE2L2 protein (PMID 25398768)
- 3-(4-dimethylamino-naphthalen-1-ylmethylene)-1,3-dihydro-indol-2-one inhibits the reaction [lysophosphatidic acid results in increased expression of PDPN protein] (PMID 18642114)
- 3-(4-dimethylamino-naphthalen-1-ylmethylene)-1,3-dihydro-indol-2-one inhibits the reaction [lysophosphatidic acid results in increased expression of PECAM1 protein] (PMID 18642114)
- Gefitinib inhibits the reaction [lysophosphatidic acid results in increased expression of PLAU mRNA] (PMID 23127547)
- Gefitinib promotes the reaction [Resveratrol inhibits the reaction [lysophosphatidic acid results in increased expression of PLAU mRNA]] (PMID 23127547)
- Resveratrol inhibits the reaction [lysophosphatidic acid results in increased expression of PLAU mRNA] (PMID 23127547)
- Resveratrol promotes the reaction [Gefitinib inhibits the reaction [lysophosphatidic acid results in increased expression of PLAU mRNA]] (PMID 23127547)
- 3-(4-dimethylamino-naphthalen-1-ylmethylene)-1,3-dihydro-indol-2-one inhibits the reaction [lysophosphatidic acid results in increased expression of PROX1 protein] (PMID 18642114)
- Atropine inhibits the reaction [oxotremorine M inhibits the reaction [[Wortmannin co-treated with lysophosphatidic acid] results in increased phosphorylation of PTK2 protein]] (PMID 10537051)
- oxotremorine M inhibits the reaction [[Wortmannin co-treated with lysophosphatidic acid] results in increased phosphorylation of PTK2 protein] (PMID 10537051)
- [Wortmannin co-treated with lysophosphatidic acid] results in increased phosphorylation of PTK2 protein (PMID 10537051)
- Farnesol analog inhibits the reaction [lysophosphatidic acid results in increased activity of RHOA protein] (PMID 24587105)
- geranylgeraniol analog inhibits the reaction [lysophosphatidic acid results in increased activity of RHOA protein] (PMID 24587105)
- Farnesol analog inhibits the reaction [lysophosphatidic acid results in increased activity of RHOC protein] (PMID 24587105)
- geranylgeraniol analog inhibits the reaction [lysophosphatidic acid results in increased activity of RHOC protein] (PMID 24587105)
- Resveratrol inhibits the reaction [lysophosphatidic acid results in increased phosphorylation of RPS6KB1 protein] (PMID 17919812)
- Resveratrol inhibits the reaction [lysophosphatidic acid results in increased expression of VEGFA protein] (PMID 17919812)

Effects on cell and tissue processes:
- Charybdotoxin affects the reaction [lysophosphatidic acid affects calcium ion homeostasis], in Erythrocytes (PMID 27771709)
- ethanimidothioic acid N-((N-butylthio-N-methylamino)-carbonyloxy)-methylester affects the reaction [lysophosphatidic acid affects calcium ion homeostasis], in Erythrocytes (PMID 27771709)
- lysophosphatidic acid affects calcium ion homeostasis, in Erythrocytes (PMID 27771709)
- bicalutamide inhibits the reaction [[lysophosphatidic acid co-treated with LPAR1 protein] results in increased cell cycle], in Prostate, Cell Line, Tumor (PMID 16809448)
- [lysophosphatidic acid co-treated with LPAR1 protein] results in increased cell cycle, in Prostate, Cell Line, Tumor (PMID 16809448)
- lysophosphatidic acid results in increased cell migration, in Ovary, Cell Line, Tumor (PMID 17699722)
- Pertussis Toxin inhibits the reaction [lysophosphatidic acid results in increased cell migration], in Ovary, Cell Line, Tumor (PMID 17699722)
- bicalutamide inhibits the reaction [[lysophosphatidic acid co-treated with LPAR1 protein] results in increased cell population proliferation], in Prostate, Cell Line, Tumor (PMID 16809448)
- CCG 1423 inhibits the reaction [lysophosphatidic acid results in increased cell population proliferation], in Prostate, Cell Line, Tumor (PMID 17699722)
- CCG 1423 inhibits the reaction [lysophosphatidic acid results in increased cell population proliferation], in Skin, Cell Line, Tumor (PMID 17699722)
- [lysophosphatidic acid co-treated with LPAR1 protein] results in increased cell population proliferation, in Prostate, Cell Line, Tumor (PMID 16809448)
- lysophosphatidic acid results in increased cell population proliferation, in Skin, Cell Line, Tumor (PMID 17699722)
- lysophosphatidic acid results in increased cell population proliferation, in Prostate, Cell Line, Tumor (PMID 17699722)
- lysophosphatidic acid results in increased cell population proliferation, in Human Umbilical Vein Endothelial Cells (PMID 18642114)
- CCG 1423 inhibits the reaction [lysophosphatidic acid results in increased DNA biosynthetic process], in Prostate, Cell Line, Tumor (PMID 17699722)
- lysophosphatidic acid results in increased DNA biosynthetic process, in Prostate, Cell Line, Tumor (PMID 17699722)
- 2-(4-morpholinyl)-8-phenyl-4H-1-benzopyran-4-one inhibits the reaction [[lysophosphatidic acid co-treated with KITLG protein co-treated with EPO protein] results in increased erythrocyte differentiation], in Erythroblasts, Cells, Cultured (PMID 21915944)
- [lysophosphatidic acid co-treated with KITLG protein co-treated with EPO protein] results in increased erythrocyte differentiation, in Erythroblasts, Cells, Cultured (PMID 21915944)
- lysophosphatidic acid promotes the reaction [[KITLG protein co-treated with EPO protein] results in increased erythrocyte differentiation], in Erythroblasts, Cells, Cultured (PMID 21915944)
- Quercetin inhibits the reaction [[lysophosphatidic acid co-treated with KITLG protein co-treated with EPO protein] results in increased erythrocyte differentiation], in Erythroblasts, Cells, Cultured (PMID 21915944)
- WP1066 inhibits the reaction [[lysophosphatidic acid co-treated with KITLG protein co-treated with EPO protein] results in increased erythrocyte differentiation], in Erythroblasts, Cells, Cultured (PMID 21915944)
- calphostin C inhibits the reaction [lysophosphatidic acid results in increased plasma membrane phospholipid scrambling], in Erythrocytes (PMID 27771709)
- calphostin C promotes the reaction [chelerythrine inhibits the reaction [lysophosphatidic acid results in increased plasma membrane phospholipid scrambling]], in Erythrocytes (PMID 27771709)
- Charybdotoxin inhibits the reaction [lysophosphatidic acid results in increased plasma membrane phospholipid scrambling], in Erythrocytes (PMID 27771709)
- chelerythrine inhibits the reaction [lysophosphatidic acid results in increased plasma membrane phospholipid scrambling], in Erythrocytes (PMID 27771709)
- chelerythrine promotes the reaction [calphostin C inhibits the reaction [lysophosphatidic acid results in increased plasma membrane phospholipid scrambling]], in Erythrocytes (PMID 27771709)
- [ethanimidothioic acid N-((N-butylthio-N-methylamino)-carbonyloxy)-methylester co-treated with calphostin C] inhibits the reaction [lysophosphatidic acid results in increased plasma membrane phospholipid scrambling], in Erythrocytes (PMID 27771709)
- [ethanimidothioic acid N-((N-butylthio-N-methylamino)-carbonyloxy)-methylester co-treated with chelerythrine] inhibits the reaction [lysophosphatidic acid results in increased plasma membrane phospholipid scrambling], in Erythrocytes (PMID 27771709)
- ethanimidothioic acid N-((N-butylthio-N-methylamino)-carbonyloxy)-methylester inhibits the reaction [lysophosphatidic acid results in increased plasma membrane phospholipid scrambling], in Erythrocytes (PMID 27771709)
- lysophosphatidic acid results in increased plasma membrane phospholipid scrambling, in Erythrocytes (PMID 27771709)
- Potassium Chloride inhibits the reaction [lysophosphatidic acid results in increased plasma membrane phospholipid scrambling], in Erythrocytes (PMID 27771709)
- 3-(4-(4-((1-(2-chlorophenyl)ethoxy)carbonyl amino)-3-methyl-5-isoxazolyl) benzylsulfanyl) propanoic acid inhibits the reaction [lysophosphatidic acid results in increased positive regulation of cell population proliferation], in Mammary Glands, Human, Cell Line, Tumor (PMID 29454887)
- lysophosphatidic acid results in increased positive regulation of cell population proliferation, in Erythroblasts, Cells, Cultured (PMID 21915944)
- lysophosphatidic acid results in increased positive regulation of cell population proliferation, in Mammary Glands, Human, Cell Line, Tumor (PMID 29454887)
- 3-(4-dimethylamino-naphthalen-1-ylmethylene)-1,3-dihydro-indol-2-one inhibits the reaction [lysophosphatidic acid results in increased tube formation], in Human Umbilical Vein Endothelial Cells (PMID 18642114)
- FLT4 protein affects the reaction [lysophosphatidic acid results in increased tube formation], in Human Umbilical Vein Endothelial Cells (PMID 18642114)
- lysophosphatidic acid results in increased tube formation, in Human Umbilical Vein Endothelial Cells (PMID 18642114)
- [lysophosphatidic acid results in increased tube formation] which results in increased expression of LYVE1 protein, in Human Umbilical Vein Endothelial Cells (PMID 18642114)
- [lysophosphatidic acid results in increased tube formation] which results in increased expression of PDPN protein, in Human Umbilical Vein Endothelial Cells (PMID 18642114)
- [lysophosphatidic acid results in increased tube formation] which results in increased expression of PROX1 protein, in Human Umbilical Vein Endothelial Cells (PMID 18642114)
